MNXR111160: lycopene hydro-lyase (1-hydroxy-1,2-dihydrolycopene-forming)

Reaction: spheroiden-2-one + H2O = Hydroxyspheroidenone
Mass and charge balanced.
Compounds:
- spheroiden-2-one (MNXM6437; chebi:62480), C41H58O2, charge 0, SMILES COC(C)(C)C(=O)/C=C/C(C)=C/C=C/C(C)=C/C=C/C(C)=C/C=C/C=C(C)/C=C/C=C(\C)CC/C=C(\C)CCC=C(C)C
- H2O (WATER; mnx:WATER), H2O, charge 0, SMILES [H]O[H]
- Hydroxyspheroidenone (MNXM7442; chebi:80164), C41H60O3, charge 0, SMILES COC(C)(C)C(=O)/C=C/C(C)=C/C=C/C(C)=C/C=C/C(C)=C/C=C/C=C(C)/C=C/C=C(\C)CC/C=C(\C)CCCC(C)(C)O
EC numbers: 4.2.1.131 (carotenoid 1,2-hydratase)

The same reaction in each source database:
- KEGG R07539 (lycopene hydro-lyase (1-hydroxy-1,2-dihydrolycopene-forming)): Spheroidenone + H2O <=> Hydroxyspheroidenone
- ModelSEED rxn07370 (lycopene hydro-lyase (1-hydroxy-1,2-dihydrolycopene-forming); R07539): H2O + Spheroidenone = Hydroxyspheroidenone
